Pathway figure: Graphical representation of Ingenuity Pathway Analysis results showing significant predictors genes in ‘Gene Expression, Cell Cycle, Cancer’ pathway
Paper: Comprehensive molecular oncogenomic profiling and miRNA analysis of prostate cancer. Seema Sethi, et al. Am J Transl Res. 2013;5(2):200-211. PMC3612515, F1
Automatic matches of the figure's words to Homo sapiens gene names (unchecked): ARL6IP1, UNC5B, PARP2, PPP3CA, CDC14A, PANK1, GAK, CAMLG, MAPK4, TP53, FKBP3, PAK3, CPOX, PYHIN1, CKAP2, TP53AIP1, ING5, TRIM24, RAD51, SEMA3C, PRMT1
